Rapamycin, Acarbose and 17Alpha-estradiol share common mechanisms regulating the MAPK pathways involved in intracellular signaling and inflammation
Rapamycin, Acarbose and 17α-estradiol share common mechanisms regulating the MAPK pathways involved in intracellular signaling and inflammation. Lily Wink, et al. Immun Ageing. 2022;19:8. PMC8805398, F1

A Diagram of the MEK1/ERK signaling pathway study. B Diagram of the p38MAPK signaling pathway study. C Diagram of the experimental design for the treatments

Candidate Homo sapiens genes, from OCR of the figure and alias matching: IL6, MICE, TNF, EIF4E
